2-pyrone-4,6-dicarboxylate lactonase
Rhea reaction RHEA:10644

Enzyme classification: EC 3.1.1.57, 2-pyrone-4,6-dicarboxylate lactonase
Equation: 2-oxo-2H-pyran-4,6-dicarboxylate + H2O = (1E)-4-oxobut-1-ene-1,2,4-tricarboxylate + H(+)
Left side:
- 2-oxo-2H-pyran-4,6-dicarboxylate: CHEBI:58304; formula C7H2O6, charge -2; SMILES O=C([O-])c1cc(C(=O)[O-])oc(=O)c1
- H2O [water]: CHEBI:15377; formula H2O, charge 0; SMILES O
Right side:
- (1E)-4-oxobut-1-ene-1,2,4-tricarboxylate: CHEBI:57471; formula C7H3O7, charge -3; SMILES O=C([O-])/C=C(\CC(=O)C(=O)[O-])C(=O)[O-]
- H(+) [hydron]: CHEBI:15378; formula H, charge 1; SMILES [H+]
Reaction SMILES (left to right): O=C1C=C(C(=O)[O-])C=C(C(=O)[O-])O1.[H]O[H]>>O=C([O-])/C=C(\CC(=O)C(=O)[O-])C(=O)[O-].[H+]
Status: approved, chemically balanced.
Gene Ontology function: GO:0047554 2-pyrone-4,6-dicarboxylate lactonase activity
Cross-references: KEGG R04277; MetaCyc RXN-2462

Enzymes curated in Swiss-Prot (2 proteins, 2 organisms):
- Comamonas testosteroni (Pseudomonas testosteroni): pmdD, 2-pyrone-4,6-dicarbaxylate hydrolase (Q93PS7; experimental; PMID:7142106)
- Sphingobium sp. (strain NBRC 103272 / SYK-6): ligI, 2-pyrone-4,6-dicarboxylate hydrolase (O87170; experimental; PMID:22475079, PMID:29658701)

Literature: PMID:21219457, PMID:6841353, PMID:7142106
